Pathway figure: New role for plasmin in sodium homeostasis
Paper: New role for plasmin in sodium homeostasis. Christopher J. Passero, et al. Curr Opin Nephrol Hypertens. ;19(1):13-19. PMC2894526, F1
Text mining of the figure suggests these Homo sapiens genes: PLG, FURIN, BRD2

Caption: (A) Non-cleaved trimers of αβγENaC likely represent near-silent channels found on the cell surface with Po<0.1 (-). (B) αβγENaC is normally cleaved by furin as it transits the biosynthetic pathway and exhibits an intermediate Po (). Furin cleaves α twice to release a 26-mer inhibitory peptide (*) and γ is cleaved once (, ). (C) Subsequent cleavage of the γ subunit at a site distal to the furin cleavage site, releases a second inhibitory peptide (**) and increases the Po to near 1 (, , ). Several proteases cleave γ at this distal site (, , ). For review, see (, ).
